Transcription factor: PIAS1 (protein inhibitor of activated STAT 1)
Species: Homo sapiens
Database: TRRUST v2
Content: regulatory links found by sentence-based text mining and checked by hand

Activated targets (2):
- FABP2 (fatty acid binding protein 2): PMID 22539995
- SI (sucrase-isomaltase): PMID 22539995

Repressed targets (2):
- MUC1 (mucin 1, cell surface associated): PMID 17717071
- PRMT1 (protein arginine methyltransferase 1): PMID 19136629

Targets, direction not stated (2):
- CYP17A1 (cytochrome P450 family 17 subfamily A member 1): PMID 21467194
- STAT1 (signal transducer and activator of transcription 1): PMID 17940994, 19136629
